VAPB: pathway-derived functional interactions
Reactome functional interaction network. Organism: Homo sapiens.

VAPB is functionally linked, without direction, to [same complex] PPM1L.
VAPB is inhibited by (-) [inhibition, same complex, shared input] CERT1.